MNXR116871: RXN-11346.c

Reaction: UDP (MNXM1102128) + Und-PP-beta-D-GlcNAc-(1->4)-MurNAc-L-Ala-gamma-D-Glu-L-Lys-D-Ala (MNXM12369) + H(+) (MNXM1) = UDP-N-acetyl-alpha-D-glucosamine (MNXM1104529) + Und-PP-MurNAc-L-Ala-gamma-D-Glu-L-Lys-D-Ala (MNXM12378)
Mass and charge balanced.
EC numbers: 2.4.1.227 (undecaprenyldiphospho-muramoylpentapeptide beta-N-acetylglucosaminyltransferase)

The same reaction in each source database:
- MetaCyc RXN-11346: Und-PP-MurNAc-L-Ala-gamma-D-Glu-L-Lys-D-Ala + UDP-N-acetyl-alpha-D-glucosamine => H+ + Und-PP-beta-D-GlcNAc-(1->4)-MurNAc-L-Ala-gamma-D-Glu-L-Lys-D-Ala + UDP
- ModelSEED rxn21657 (RXN-11346.c): UDP-N-acetylglucosamine + N-acetylmuramoyl-L-alanyl-gamma-D-glutamyl-L-lysyl- D-alanyl-diphosphoundecaprenol = UDP + N-acetylmuramoyl-L-alanyl-D-glutamyl-L-lysyl-D-alanine-diphosphoundecaprenyl-N-acetylglucosamine
